Gamma-glutamyl phosphate reductase (proA, PA4007); also called GPR, Glutamate-5-semialdehyde dehydrogenase, Glutamyl-gamma-semialdehyde dehydrogenase, GSA dehydrogenase

Organism: Pseudomonas aeruginosa PAO1
Location: Cytoplasm
General function: Involved in oxidoreductase activity
Specific function: Catalyzes the NADPH dependent reduction of L-gamma- glutamyl 5-phosphate into L-glutamate 5-semialdehyde and phosphate. The product spontaneously undergoes cyclization to form 1-pyrroline-5-carboxylate

Metabolites:
Hydrogen ion; Inorganic phosphate; L-Glutamic acid 5-phosphate; L-Glutamic-gamma-semialdehyde; NADP; NADPH; Phosphate; Pyrrolidonecarboxylic acid

Gene Ontology:
Function: binding; catalytic activity; glutamate-5-semialdehyde dehydrogenase activity; NADP or NADPH binding; nucleotide binding; oxidoreductase activity; oxidoreductase activity, acting on the aldehyde or oxo group of donors; oxidoreductase activity, acting on the aldehyde or oxo group of donors, NAD or NADP as acceptor
Process: cellular amino acid and derivative metabolic process; cellular amino acid metabolic process; cellular metabolic process; glutamine family amino acid metabolic process; metabolic process; oxidation reduction; proline biosynthetic process; proline metabolic process